One subsystem of OptFlux repository model iYali4, a genome-scale metabolic model of Yarrowia lipolytica CLIB122: 7 reactions and 9 genes.

1. GPI-anchor assembly, step 2, EC 3.5.1.89
   H2O_H2O + 6-(N-acetyl-alpha-D-glucosaminyl)-1-phosphatidyl-1D-myo-inositol <-> H+_p+1 + 6-(alpha-D-glucosaminyl)-1-phosphatidyl-1D-myo-inositol_C17H28NO17PR2 + acetate_C2H4O2  (endoplasmic reticulum)
   Genes: YALI0E21934g

2. acylation of GPI inositol at 2 position, GPI-anchor assembly, step 3
   6-(alpha-D-glucosaminyl)-1-phosphatidyl-1D-myo-inositol_C17H28NO17PR2 + palmitoyl-CoA_C37H66N7O17P3S <-> 6-(alpha-D-glucosaminyl)-O-acyl-1-phosphatidyl-1D-myo-inositol + coenzyme A_C21H36N7O16P3S  (endoplasmic reticulum)
   Genes: YALI0C23793g

3. GPI-anchor assembly, step 5
   6-(alpha-D-glucosaminyl)-O-acyl-1-phosphatidyl-1D-myo-inositol + dolichyl D-mannosyl phosphate_C26H47O9P(C5H8)n <-> dolichyl phosphate_C20H37O4P(C5H8)n + 6-O-[alpha-D-mannosyl-(1-4)-alpha-D-glucosaminyl]-O-acyl-1-phosphatidyl-1D-myo-inositol  (endoplasmic reticulum)
   Genes: YALI0A20922g and YALI0E17391g

4. GPI-anchor assembly, step 7
   dolichyl D-mannosyl phosphate_C26H47O9P(C5H8)n + 6-O-{2-O-[(2-aminoethyl)phosphoryl]-alpha-D-mannosyl-(1-4)-alpha-D-glucosaminyl}-O-acyl-1-phosphatidyl-1D-myo-inositol <-> dolichyl phosphate_C20H37O4P(C5H8)n + 6-O-{alpha-D-mannosyl-(1-6)-2-O-[(2-aminoethyl)phosphoryl]-alpha-D-mannosyl-(1-4)-alpha-D-glucosaminyl}-O-acyl-1-phosphatidyl-1D-myo-inositol  (endoplasmic reticulum)
   Genes: YALI0F11649g

5. GPI-anchor assembly, step 8
   dolichyl D-mannosyl phosphate_C26H47O9P(C5H8)n + 6-O-{alpha-D-mannosyl-(1-6)-2-O-[(2-aminoethyl)phosphoryl]-alpha-D-mannosyl-(1-4)-alpha-D-glucosaminyl}-O-acyl-1-phosphatidyl-1D-myo-inositol <-> 6-O-{alpha-D-mannosyl-(1-2)-alpha-D-mannosyl-(1-6)-2-O-[(2-aminoethyl)phosphoryl]-alpha-D-mannosyl-(1-4)-alpha-D-glucosaminyl}-O-acyl-1-phosphatidyl-1D-myo-inositol  (endoplasmic reticulum)
   Genes: YALI0D04202g

6. GPI-anchor assembly, step 9
   phosphatidylethanolamine_C7H12NO8PR2 + 6-O-{alpha-D-mannosyl-(1-2)-alpha-D-mannosyl-(1-6)-2-O-[(2-aminoethyl)phosphoryl]-alpha-D-mannosyl-(1-4)-alpha-D-glucosaminyl}-O-acyl-1-phosphatidyl-1D-myo-inositol <-> 6-[6-(2-aminoethylphosphoryl)-alpha-mannosyl-(1-6)-2-(2-aminoethylphosphoryl)-alpha-mannosyl-(1-6)-alpha-2-(2-aminoethylphosphoryl)mannosyl-(1-4)-alpha-glucosaminyl]-O-acyl-1-phosphatidyl-1D-myo-inositol + diglyceride  (endoplasmic reticulum)
   Genes: YALI0E03960g or YALI0E12089g

7. GPI-anchor assembly, step 6
   6-O-[alpha-D-mannosyl-(1-4)-alpha-D-glucosaminyl]-O-acyl-1-phosphatidyl-1D-myo-inositol + phosphatidylethanolamine_C7H12NO8PR2 <-> 6-O-{2-O-[(2-aminoethyl)phosphoryl]-alpha-D-mannosyl-(1-4)-alpha-D-glucosaminyl}-O-acyl-1-phosphatidyl-1D-myo-inositol  (endoplasmic reticulum)
   Genes: YALI0F20570g

Subsystem: Glycosylphosphatidylinositol (GPI)-anchor biosynthesis